# CD5 antigen-like protein
KEGG ortholog K25412
Symbol: CD5L

Genes in model organisms
Homo sapiens (human): CD5L
